NrdR regulon
Aeromonas hydrophila subsp. hydrophila ATCC 7966, RegPrecise 3

Biological process: Deoxyribonucleotide biosynthesis
Effector: Deoxyribonucleotides
Regulator family: NrdR
Regulator locus tag: AHA_3334
Regulog: NrdR - Psychromonadaceae/Aeromonadales
Regulator type: Transcription factor
Regulation mode: repressor
Size: 7 genes in 3 operons
Method: comparative genomics reconstruction; positions are relative to the first gene's start codon

Regulated operons:
- nrdD-nrdG. Sites: ACACCACATATAGGGC at -202 (score 4.1); TCCCTATATGTTGTGT at -171 (score 5.3). Genes: nrdD (AHA_1231): Ribonucleotide reductase of class III (anaerobic), large subunit (EC 1.17.4.2); nrdG (AHA_1232): Ribonucleotide reductase of class III (anaerobic), activating protein (EC 1.97.1.4).
- nrdJa-nrdJb. Site: ATACTACATATAGTGT at -96 (score 5.1). Genes: nrdJa (AHA_0870): Ribonucleotide reductase of class II (coenzyme B12-dependent) (EC 1.17.4.1); nrdJb (AHA_0871): Ribonucleotide reductase of class II (coenzyme B12-dependent), alpha subunit (EC 1.17.4.1).
- nrdA-nrdB-yfaE. Sites: CCTCACTATCTTGTAG at -110 (score 4.2); ACACTATATCTTGTGA at -79 (score 5.4). Genes: nrdA (AHA_2333): Ribonucleotide reductase of class Ia (aerobic), alpha subunit (EC 1.17.4.1); nrdB (AHA_2334): Ribonucleotide reductase of class Ia (aerobic), beta subunit (EC 1.17.4.1); yfaE (AHA_2335): Ferredoxin.
